a (2E)-hex-2-enoyl-[acp domain within a fatty acid synthase] (cpd48762) in ModelSEED biochemistry

formula C20H34N3O9PR2S, charge 0; SMILES *[NH2+][C@@H](COP(=O)([O-])OCC(C)(C)[C@@H](O)C(=O)NCCC(=O)NCCSC(=O)/C=C/CCC)C(*)=O

MetaCyc Hex-2-enoyl-TYPE-I-FAS-ACPs

Formed in:
- a (3R)-3-hydroxyhexanoyl-[acp domain within a fatty acid synthase] <=> H2O + a (2E)-hex-2-enoyl-[acp domain within a fatty acid synthase] (rxn57959)
- NADP + a hexanoyl-[acp domain within a fatty acid synthase] <=> NADPH + H+ + a (2E)-hex-2-enoyl-[acp domain within a fatty acid synthase] (rxn58244)